Protein: Nr3c2 (nuclear receptor subfamily 3, group C, member 2)
Species: Mus musculus
Database: PhosphoSitePlus regulatory sites
Protein type: DNA-binding; Nuclear receptor
UniProt: Q8VII8

Modified sites with a known effect (1):
- S837 phosphorylation: NEEKMHQsAMYELCQ | domain Hormone_recep | function: molecular association, regulation; intracellular localization | process: transcription, inhibited | protein binding: SRC-1 (disrupted) | note: decreased nuclear localization | PMID 27422824
